Spata22 (MGI:MGI:2685728)
Organism: Mus musculus
Type: Gene Ontology causal activity model

Annotated activities:
- Spata22 acts causally upstream of or within reproductive system development [PMID 22011390]
- Spata22 acts causally upstream of or within regulation of meiotic cell cycle [PMID 22011390]
- Spata22 acts causally upstream of or within fertilization [PMID 22011390]
- Spata22 acts causally upstream of or within homologous chromosome pairing at meiosis [PMID 22011390]
- Spata22 acts causally upstream of or within meiotic DNA repair synthesis [PMID 22011390]
- Spata22 acts causally upstream of or within gamete generation [PMID 22011390]